A compound

Properties:
- Formula: C10H17N3O5
- Exact mass: 259.1168
- Mol weight: 259.26

Reactions:
- D-Proline + L-Glutamine <=> this compound (R02895)

Pathways:
- D-Amino acid metabolism (map00470)

The compound described above: Linatine
KEGG compound C05939
Also called: N-(gamma-L-Glutamyl)amino-D-proline

Cross-references:
- CAS: 10139-06-7
- PubChem: 8225
- NIKKAJI: J8.984B
